MNXR149034: CMP-2-aminoethylphosphonate:1,2-diacylglycerol (2-aminoethylphosphonyl)transferase

Reaction: CMP (MNXM1103302) + H(+) (MNXM1) + Diacylglyceryl-2-aminoethylphosphonate (MNXM741459) = CMP-(2-aminoethyl)phosphonate (MNXM1103498) + 1,2-Diacyl-sn-glycerol (MNXM738570)
Mass and charge balanced.
Compounds:
- CMP (MNXM1103302; chebi:60377), C9H12N3O8P, charge -2, SMILES NC1=NC(=O)N([C@@H]2O[C@H](COP(=O)([O-])[O-])[C@@H](O)[C@H]2O)C=C1
- H(+) (MNXM1; mnx:PROTON), H, charge 1, SMILES [H+]
- Diacylglyceryl-2-aminoethylphosphonate (MNXM741459; keggC:C05675), C7H12NO7P*2, charge 0, SMILES [*]C(=O)OC[C@H](COP(=O)(O)CCN)OC([*])=O
- CMP-(2-aminoethyl)phosphonate (MNXM1103498; chebi:147307), C11H19N4O10P2, charge -1, SMILES NC1=NC(=O)N([C@@H]2O[C@H](COP(=O)([O-])OP(=O)([O-])CC[NH3+])[C@@H](O)[C@H]2O)C=C1
- 1,2-Diacyl-sn-glycerol (MNXM738570; keggC:C00641), C5H6O5*2, charge 0, SMILES [*]C(=O)OCC(CO)OC([*])=O
EC numbers: 2.7.8.1 (ethanolaminephosphotransferase)

The same reaction in each source database:
- KEGG R04920 (CMP-2-aminoethylphosphonate:1,2-diacylglycerol (2-aminoethylphosphonyl)transferase): CMP-2-aminoethylphosphonate + 1,2-Diacyl-sn-glycerol <=> CMP + Diacylglyceryl-2-aminoethylphosphonate
